Rosiglitazone (part 1 of 2)
Rattus norvegicus, Comparative Toxicogenomics Database, MeSH D000077154

Rosiglitazone results in increased expression of mRNA:
- Abcd3, Abcg5, Abhd1, Abo, Acaa1a, Acaa2, Acacb, Acadm, Acadvl, Acat1, Aco1, Acot1, Acot2, Acot7, Acox1, Acp3, Acsl1, Acsl3, Acsm2, Adgrg2, Adh6, Adm, Adora2a, Adss1, Adtrp, Agtr1b, Agxt, Akr1b10, Aldh1a1, Aldh1a7, Alpl, Amhr2, Ampd3, Apln, Aqp7, Arrdc4, Asb2, Aspg, Calhm6, Cat, Crat, Catsperd, Cbs, Drc12, Ccnd1, Cd68, Cdhr1, Ces2, Cesl1, Cfd, Chchd10, Chgb, Chpt1, Cimip2a, Clec14a, Cmbl, Colq, Cpt1a, Cpt1b, Cpt2, Creb3l3, Crot, Ctrl, Cyp17a1, Cyp26a1, Cyp2b2, Cyp2e1, Cyp4a1, Cyp4a2, Cyp4a3, Cyp4a8, Cyp4b1, Cyp7a1, Ddit4, Decr1, Decr2, Defb1, Dhodh, Dhrs3, Dnase1l3, Ech1, Eci1, Eci2, Egln1, Egln3, Ehhadh, Eng, Ephx2, Epn3, Ero1a, Etfdh, Fabp1, Fads1, Fam13a, Fam162a, Fasn, Fbp1, Fbp2, Fgf21, Fgr, Fibin, Fignl1, Fut1, G0s2, Gabrg3, Gale, Glrx, Gnat3, Gpc3, Gpd2, Gsn, Gstp1, Gys1, Hacl1, Hadh, Hadha, Hadhb, Hibch, Hmgcr, Hmgcs2, Hsd17b4, Hsdl2, Hspd1-ps7, Id1, Igfbp3, Il1rl1, Impa2, Inhbc, Kcnj8, Kcnk2, Klf15, Ldhb, Lifr, Lonp2, Lpcat3, Lrat, Lrp1, Ltb, Ltbp1, Mapk8ip2, Mc4r, Miox, Mir16-2, Mlycd, Mt1a, Mttp, Muc13, N4bp2l1, Nalcn, Napepld, Ndrg1 (PMID 21515302)
- Niban1, Nid2, Nova1, Npc1l1, Nr1i3, Ntrk1, Oat, Parm1, Pdgfrb, Pdk3, Pdk4, Pex11a, Pex19, Pfkl, Pgrmc2, Plekho1, Plin1, Plin5, Plk3, Ppcs, Psat1, Ramp1, Rcor2, Rec8, Retsat, Rgs4, Rxrg, Samd9l, Scd, Scpep1, Senp8, Serpinb5, Serpine1, Serpine2, Sgk2, Slc22a5, Slc25a20, Slc25a34, Slc25a42, Slc27a2, Slc30a2, Slc34a2, Slc4a4, Slc6a13, Slco1a4, Slco1a6, Snx10, Sorbs1, Sstr1, St14, St3gal5, Stc2, Sult2a2, Tbx3, Tenm2, Tgm2, Tk1, Tmem14c, Tmt1b, Tor3a, Tsku, Txnip, Ugt2b1, Unc5b, Usp2, Usp43, Vldlr, Vnn1, Vom2r44, Zfp354a, Zfp37 (PMID 21515302)
- Abcb9, Aifm2, Ak4, Aldoa, Asns, Bnip3, Cyp1a1, Dnajc5b, Dpp9, Fabp3, Gadd45a, Gbe1, Gclm, Gsr, Keap1, Lmcd1, Mmp19, Ninj1, P4ha1, Pank1, Pde8a, Phlda3, Plin2, Pygl, Sat1, Sdf2l1, Slc12a8, Slc3a2, Sorl1, Tiparp (PMID 25596134)
- Adamts1, Akap12, Angptl4, Bgn, Cd36, Col1a2, Cxcl9, Ednrb, Eln, Elovl6, Ephx1, Fabp5, Fos, Ggta1, Ly6c, Mgll, Myh7, Myl7, Nid1, Scd2, Slc2a3, Sln, Sparc, Sult1a1, Ucp2 (PMID 21172411)
- Cidec, Cs, Dgat1, Dgat2, G6pd, Gpam, Gpat3, Gpd1, Gyg1, Gys2, Idh3a, Ldha, Lpin1, Me1, Pdha1, Slc2a4, Srebf1, Ugp2 (PMID 19201733)
- Col1a1, Col3a1, Fn1, Nppa, Nppb (PMID 19397913)
- Cyp2b1, Cyp3a23-3a1, Hmox1, Por (PMID 16597547)
- Foxo1, Ppara, Ppargc1a (PMID 21373642)
- Gck, Neurod1, Slc2a2 (PMID 18191635)
- Bax, Ccl2 (PMID 20623750)
- Gk, Pck1 (PMID 19211718)
- Lipe, Lpl (PMID 15887043)
- Socs1, Socs3 (PMID 12584205)
- Adipoq (PMID 17261469)
- Atp2a2 (PMID 15665514)
- Fabp4 (PMID 10799317)
- Got2 (PMID 16484294)
- Hspa5 (PMID 20816668)
- Il4 (PMID 17950491)
- Pparg (PMID 17461532)
- Smad6 (PMID 16185530)
- Ucp1 (PMID 10529360)
- Ucp3 (PMID 12414803)

Rosiglitazone results in decreased expression of mRNA:
- Abat, Acmsd, Adgre1, Adipoq, Agxt2, Aif1, Akr1b7, Aldh3b1, Aldh6a1, Aldob, Alpi, Ankrd1, Apaf1, Apoa5, Areg, Arg1, Arid5a, Asic3, Avpr1a, Axin2, Bcl2a1, Bdh1, Bik, Bmp2, C1s, C4bpb, C5ar2, Calcb, Ccl20, Ccl4, Ccl6, Ccl7, Cd9, Cdh1, Cenpu, Ch25h, Chl1, Chrna6, Chrng, Cited1, Cited2, Cldn1, Clstn2, Clxn, Cmklr2, Cnn1, Col1a2, Csf1, Csf2rb, Cxcl1, Cxcl11, Cxcl2, Cyp27a1, Cyp3a62, Dab1, Dclk1, Dnajb7, Dnajc5g, Eddm3b, Erich6, F5, Fam149a, Fmo1, Fmo5, Foxj1, Frmd4b, Ftcd, Fxyd5, Galnt16, Gcgr, Gckr, Gfra1, Got1l1, Gpr18, Gpr183, Hal, Hapln2, Hbegf, HSD3B, Hsd3b1, Hsd3b2, Id4, Il18rap, Il1r2, Irs1, Isl1, Itga2, Jag2, Kcng1, Kcng3, Kcnj4, Kcnmb2, Kif12, Klk1c6, Krt20, Leap2, Lin7a, Liph, Lrp2, Lxn, Ly49i4, Lyc2, Lyz2, Mbl2, Mcpt9, Mmp10, Mmp3, Muc2, Nefm, Nell2, Nid1, Nod2, Nppb, Npy, Nr1h4, Nr4a1, Nrp2, Oasl2, Oit3, Or4b1d, Or6c232-ps1, Ostn, Pah, Parp8, Pbld1, Pde1a, Pdzk1, Phlda1, Phldb1, Pla1a, Plaat3, Plscr2, Pnlip, Pparg, Prkar2b, Prm2, Prss8, Qrfpr, Rab19, Reg4, Rgs2, Rnase1, Rnase3, Rnase4, RT1-M3-1, Runx1, Rxfp2, S100a1, S100a6, Scn3a (PMID 21515302)
- Scrg1, Selenop, Sema4a, Serinc2, Sfxn3, Sh3bp5, Sirpa, Slain1, Slc10a2, Slc12a1, Slc17a8, Slc22a22, Slc24a2, Slc2a2, Slc46a3, Slc6a18, Slco3a1, Smad3, Smim3, Smpx, Spsb2, Srebf1, Sstr3, Steap4, Sulf1, Sytl5, Tbc1d21, Tgfb3, Timp1, Tlr6, Tm4sf4, Tmc4, Tmod1, Tmsb4x, Tnfaip2, Tpo, Trim54, Ush1c, Slc22a28, Vipr1, Vom1r90, Vom2r-ps45, Xirp1, Ypel4, Zcwpw2, Zdhhc15, Zswim2 (PMID 21515302)
- Agrn, Arhgef10, Atosa, Bcar3, Bmf, Ccng2, Cdkn1a, Cers5, Cyp1a2, Dnajb9, Fas, Fbxo22, Hspa5, Il17rb, Insig2, Itgb1, Ltn1, Mafg, Man1a2, Msc, Nars1, Nedd9, Nfe2l2, Pdia5, Pdlim1, Pmepa1, Podxl, Rnd1, Rnd3, Sesn1, Slc6a9, Slc7a5, Sulf2, Taldo1, Tfe3, Tp53inp1, Ube2g2, Wwc2, Xbp1 (PMID 25596134)
- Ccl2, Ccl3, Cebpb, Egr1, Icam1, Il1b, Il6, Nos2, Ptgs2, Sele, Selp (PMID 17394460)
- Pdha1, Pfkm, Slc2a4, Ugp2 (PMID 19211718)
- Fbxo32, Pygm, Stub1 (PMID 19397913)
- Cxcl12, Pdgfrb (PMID 17713437)
- Apoc3 (PMID 10799317)
- Aqp1 (PMID 21172411)
- Ins1 (PMID 22070604)
- Spp1 (PMID 20623750)

Rosiglitazone results in increased expression of protein:
- Gck, Neurod1, Slc2a2 (PMID 18191635)
- Nppa, Nppb (PMID 28822817)
- Nr1h3, Ppara (PMID 15998575)
- Adipoq (PMID 17261469)
- Agps (PMID 18543250)
- Atp2a2 (PMID 15665514)
- Cat (PMID 17394460)
- Fasn (PMID 26670611)
- Gfap (PMID 24481447)
- Got2 (PMID 16484294)
- Hmox1 (PMID 18562925)
- Il10 (PMID 21893696)
- Ins1 (PMID 19626998)
- Insr (PMID 14595539)
- Pparg (PMID 16344371)
- Ptgs2 (PMID 12897060)
- Slc2a3 (PMID 21975308)
- Srebf1 (PMID 22726273)
- Tnni3 (PMID 21172411)
- Ucp1 (PMID 15887043)
- Ucp2 (PMID 17052689)

Rosiglitazone affects the expression of mRNA:
- Acot12, Akr1d1, Bbox1, Cd44, Csrp3, Cxcl12, Cyp1a1, Cyp4f5, Cyp8b1, Dlgap2, Ly6i, Oplah, Osbpl5, Pc (PMID 21515302)
- Clu, Cyp3a23-3a1 (PMID 20623750)

Rosiglitazone results in decreased expression of protein:
- Icam1, Il1b, Nos2 (PMID 17394460)
- Casp3 (PMID 19626998)
- Hmox1 (PMID 18289512)
- Igf2r (PMID 20960268)
- Il6 (PMID 21893696)
- Ins1 (PMID 19211718)
- Lep (PMID 15998575)
- Ptgs2 (PMID 16386242)

Rosiglitazone results in increased phosphorylation of protein:
- Mtor, Rps6, Rps6kb1 (PMID 19397913)
- Mapk1, Mapk3 (PMID 16344371)
- Gsk3b (PMID 19566839)
- Stk11 (PMID 21373642)

Rosiglitazone results in increased activity of protein:
- Casp3, Mapk1, Mapk3 (PMID 11218074)
- Pparg (PMID 19103650)
- Xbp1 (PMID 20816668)

Rosiglitazone results in decreased activity of protein:
- Acsl4 (PMID 11319222)
- Mmp9 (PMID 19201691)
- Pygm (PMID 19397913)

Rosiglitazone affects the activity of protein:
- Ahr, Pparg, Tp53 (PMID 25596134)

Rosiglitazone results in increased activity of promoter:
- Atp2a2 (PMID 15665514)
- Ucp1 (PMID 10529360)

Rosiglitazone results in increased secretion of protein:
- Adipoq (PMID 24412557)

Rosiglitazone results in decreased expression of mRNA alternative form:
- Lpin1 (PMID 19211718)

Rosiglitazone binds to protein:
- Pparg (PMID 15726020)

Interactions in context:
- 2-chloro-5-nitrobenzanilide inhibits the reaction [Rosiglitazone inhibits the reaction [Oxygen results in decreased expression of ACTA2 mRNA]] (PMID 16617452)
- 2-chloro-5-nitrobenzanilide inhibits the reaction [Rosiglitazone inhibits the reaction [Oxygen results in decreased expression of ACTA2 protein]] (PMID 16617452)
- 2-chloro-5-nitrobenzanilide inhibits the reaction [Rosiglitazone inhibits the reaction [Paraquat results in increased expression of ACTA2 mRNA]] (PMID 30797787)
- 2-chloro-5-nitrobenzanilide inhibits the reaction [Rosiglitazone inhibits the reaction [Paraquat results in increased expression of ACTA2 protein]] (PMID 30797787)
- Rosiglitazone inhibits the reaction [Oxygen results in increased expression of ACTA2 mRNA] (PMID 16617452)
- Rosiglitazone inhibits the reaction [Oxygen results in increased expression of ACTA2 protein] (PMID 16617452)
- Rosiglitazone inhibits the reaction [Paraquat results in increased expression of ACTA2 mRNA] (PMID 30797787)
- Rosiglitazone inhibits the reaction [Paraquat results in increased expression of ACTA2 protein] (PMID 30797787)
- 2-chloro-5-nitrobenzanilide inhibits the reaction [Rosiglitazone results in increased secretion of ADIPOQ protein] (PMID 24412557)
- Ethanol inhibits the reaction [Rosiglitazone results in increased secretion of ADIPOQ protein] (PMID 24412557)
- Rosiglitazone inhibits the reaction [Dietary Fats results in decreased expression of ADIPOQ protein] (PMID 20965162)
- Rosiglitazone results in increased expression of and results in increased secretion of ADIPOQ protein (PMID 19531641)
- Rosiglitazone affects the reaction [Dietary Fats affects the expression of ADIPOR1 mRNA] (PMID 20965162)
- Rosiglitazone affects the reaction [Dietary Fats affects the expression of ADIPOR1 protein] (PMID 20965162)
- Rosiglitazone affects the reaction [Dietary Fats affects the expression of ADIPOR2 mRNA] (PMID 20965162)
- Rosiglitazone affects the reaction [Dietary Fats affects the expression of ADIPOR2 protein] (PMID 20965162)
- 2-chloro-5-nitrobenzanilide inhibits the reaction [Rosiglitazone inhibits the reaction [AGT protein results in increased expression of and results in increased secretion of SERPINE1 protein]] (PMID 18278065)
- 2-chloro-5-nitrobenzanilide inhibits the reaction [Rosiglitazone inhibits the reaction [AGT protein results in increased expression of KLF5 mRNA]] (PMID 25874449)
- 2-chloro-5-nitrobenzanilide inhibits the reaction [Rosiglitazone inhibits the reaction [AGT protein results in increased expression of KLF5 protein]] (PMID 25874449)
- 2-chloro-5-nitrobenzanilide inhibits the reaction [Rosiglitazone inhibits the reaction [AGT protein results in increased expression of SERPINE1 mRNA]] (PMID 18278065)
- bisphenol A diglycidyl ether inhibits the reaction [Rosiglitazone inhibits the reaction [AGT protein results in increased expression of and results in increased secretion of SERPINE1 protein]] (PMID 18278065)
- bisphenol A diglycidyl ether inhibits the reaction [Rosiglitazone inhibits the reaction [AGT protein results in increased expression of KLF5 mRNA]] (PMID 25874449)
- bisphenol A diglycidyl ether inhibits the reaction [Rosiglitazone inhibits the reaction [AGT protein results in increased expression of KLF5 protein]] (PMID 25874449)
- bisphenol A diglycidyl ether inhibits the reaction [Rosiglitazone inhibits the reaction [AGT protein results in increased expression of SERPINE1 mRNA]] (PMID 18278065)
- PPARG mutant form inhibits the reaction [Rosiglitazone inhibits the reaction [AGT protein results in increased expression of KLF5 protein]] (PMID 25874449)
- [Rosiglitazone co-treated with AGT protein] results in increased expression of PPARG protein (PMID 25874449)
- Rosiglitazone inhibits the reaction [AGT protein modified form results in decreased expression of AGTR1 protein] (PMID 16344371)
- Rosiglitazone inhibits the reaction [AGT protein modified form results in increased expression of AGTR1 protein] (PMID 16344371)
- Rosiglitazone inhibits the reaction [AGT protein modified form results in increased expression of MAPK1 protein] (PMID 16344371)
- Rosiglitazone inhibits the reaction [AGT protein modified form results in increased expression of MAPK3 protein] (PMID 16344371)
- Rosiglitazone inhibits the reaction [AGT protein modified form results in increased phosphorylation of EIF4EBP1 protein] (PMID 16344371)
- Rosiglitazone inhibits the reaction [AGT protein modified form results in increased phosphorylation of MAPK1 protein] (PMID 16344371)
- Rosiglitazone inhibits the reaction [AGT protein modified form results in increased phosphorylation of MAPK3 protein] (PMID 16344371)
- Rosiglitazone inhibits the reaction [AGT protein results in decreased activity of PPARG protein] (PMID 25874449)
- Rosiglitazone inhibits the reaction [AGT protein results in decreased expression of PPARG mRNA] (PMID 18278065)
- Rosiglitazone inhibits the reaction [AGT protein results in decreased expression of PPARG protein] (PMID 18278065)
- Rosiglitazone inhibits the reaction [AGT protein results in increased activity of EGR1 protein] (PMID 25874449)
- Rosiglitazone inhibits the reaction [AGT protein results in increased expression of and results in increased secretion of SERPINE1 protein] (PMID 18278065)
- Rosiglitazone inhibits the reaction [AGT protein results in increased expression of CCND1 mRNA] (PMID 25874449)
- Rosiglitazone inhibits the reaction [AGT protein results in increased expression of COL1A1 mRNA] (PMID 18278065)
- Rosiglitazone inhibits the reaction [AGT protein results in increased expression of COL3A1 mRNA] (PMID 18278065)
- Rosiglitazone inhibits the reaction [AGT protein results in increased expression of FN1 mRNA] (PMID 18278065)
- Rosiglitazone inhibits the reaction [AGT protein results in increased expression of KLF5 mRNA] (PMID 25874449)
- Rosiglitazone inhibits the reaction [AGT protein results in increased expression of KLF5 protein] (PMID 25874449)
- Rosiglitazone inhibits the reaction [AGT protein results in increased expression of SERPINE1 mRNA] (PMID 18278065)
- Rosiglitazone inhibits the reaction [AGT protein results in increased expression of TGFB1 protein] (PMID 18278065)
- Rosiglitazone inhibits the reaction [AGT protein results in increased phosphorylation of MAPK1 protein] (PMID 25874449)
- Rosiglitazone inhibits the reaction [AGT protein results in increased phosphorylation of MAPK3 protein] (PMID 25874449)
- Rosiglitazone inhibits the reaction [AGT protein results in increased phosphorylation of PRKCZ protein] (PMID 25874449)
- Rosiglitazone promotes the reaction [AGT protein results in increased expression of PPARG mRNA] (PMID 25874449)
- Rosiglitazone promotes the reaction [[Cholesterol co-treated with Methylthiouracil] results in increased expression of AGTR2 mRNA] (PMID 21269478)
- Rosiglitazone promotes the reaction [[Cholesterol co-treated with Methylthiouracil] results in increased expression of AGTR2 protein] (PMID 21269478)
- Rosiglitazone inhibits the reaction [citreoviridin results in decreased phosphorylation of AKT1 protein] (PMID 31419397)
- ALOX5 affects the susceptibility to Rosiglitazone (PMID 19321784)
- Rosiglitazone inhibits the reaction [Sirolimus results in decreased expression of AQP2 protein] (PMID 19656910)
- Rosiglitazone inhibits the reaction [citreoviridin results in increased expression of BAX protein] (PMID 31419397)
- Rosiglitazone inhibits the reaction [citreoviridin results in decreased expression of BCL2 protein] (PMID 31419397)
- Rosiglitazone inhibits the reaction [Streptozocin results in increased cleavage of CASP3 protein] (PMID 21599458)
- Rosiglitazone affects the reaction [[Streptozocin co-treated with Dietary Carbohydrates co-treated with Dietary Fats] affects the activity of CAT protein] (PMID 20828602)
- [Rosiglitazone co-treated with Dietary Fats co-treated with Streptozocin] results in decreased activity of CAT protein (PMID 29441829)
- Rosiglitazone inhibits the reaction [Dietary Fats results in decreased activity of CAT protein] (PMID 29441829)
- Rosiglitazone inhibits the reaction [nitrofen results in increased expression of CCL2 protein] (PMID 30418988)
- Rosiglitazone inhibits the reaction [Streptozocin results in increased expression of CCL2 mRNA] (PMID 18413206)
- Rosiglitazone affects the reaction [[Streptozocin co-treated with Dietary Carbohydrates co-treated with Dietary Fats] affects the expression of CCNT1 mRNA] (PMID 20828602)
- Rosiglitazone affects the reaction [[Streptozocin co-treated with Dietary Carbohydrates co-treated with Dietary Fats] affects the expression of CCNT1 protein] (PMID 20828602)
- Rosiglitazone binds to and results in increased activity of CD36 protein (PMID 18238811)
- Rosiglitazone inhibits the reaction [Dietary Fats results in increased expression of CD36 mRNA] (PMID 21034554)
- Rosiglitazone inhibits the reaction [Dietary Fats results in increased expression of CD36 protein] (PMID 21034554)
- Rosiglitazone inhibits the reaction [Lithium Chloride results in increased expression of CD40 protein] (PMID 18455351)
- Rosiglitazone inhibits the reaction [Pilocarpine results in increased expression of CD40 protein] (PMID 18455351)
- Rosiglitazone affects the reaction [[Streptozocin co-treated with Dietary Carbohydrates co-treated with Dietary Fats] affects the expression of CDK9 mRNA] (PMID 20828602)
- Rosiglitazone affects the reaction [[Streptozocin co-treated with Dietary Carbohydrates co-treated with Dietary Fats] affects the expression of CDK9 protein] (PMID 20828602)
- Rosiglitazone inhibits the reaction [citreoviridin results in increased secretion of [CKM protein binds to CKB protein]] (PMID 31419397)
- Rosiglitazone inhibits the reaction [TGFB1 protein results in increased expression of COL1A1 mRNA] (PMID 15980055)
- Rosiglitazone inhibits the reaction [Dietary Fats results in decreased expression of CPT1B mRNA] (PMID 21034554)
- Rosiglitazone inhibits the reaction [Dietary Fats results in decreased expression of CPT1B protein] (PMID 21034554)
- Rosiglitazone inhibits the reaction [Fructose results in increased expression of CREB1 mRNA] (PMID 19196556)
- Rosiglitazone inhibits the reaction [Fructose results in increased expression of CREB1 protein] (PMID 19196556)
- bisphenol A diglycidyl ether inhibits the reaction [Rosiglitazone inhibits the reaction [Tobacco Smoke Pollution results in increased expression of and results in increased secretion of CXCL8 protein]] (PMID 24612634)
- Rosiglitazone inhibits the reaction [Acrolein results in increased secretion of CXCL8 protein] (PMID 19464576)
- Rosiglitazone inhibits the reaction [Tobacco Smoke Pollution results in increased expression of and results in increased secretion of CXCL8 protein] (PMID 24612634)
- Rosiglitazone inhibits the reaction [Tobacco Smoke Pollution results in increased expression of CXCL8 protein] (PMID 24188201)
- Rosiglitazone inhibits the reaction [Streptozocin results in increased expression of FASLG mRNA] (PMID 21791967)
- Rosiglitazone inhibits the reaction [Fructose results in increased expression of FASN mRNA] (PMID 19196556)
- Rosiglitazone inhibits the reaction [Streptozocin results in decreased expression of FGFR1] (PMID 24136780)
- Rosiglitazone inhibits the reaction [Fructose results in increased expression of FOXO1 mRNA] (PMID 19196556)
- SIRT6 affects the reaction [Rosiglitazone results in increased expression of FOXO1 mRNA] (PMID 21373642)
- Rosiglitazone inhibits the reaction [Fructose results in increased expression of G6PC1 mRNA] (PMID 19196556)
- Rosiglitazone inhibits the reaction [Fructose results in increased expression of G6PC1 protein] (PMID 19196556)
- Rosiglitazone inhibits the reaction [Streptozocin results in decreased expression of GCG mRNA] (PMID 18998217)
- 2-chloro-5-nitrobenzanilide inhibits the reaction [Rosiglitazone results in increased expression of GCK mRNA] (PMID 18191635)
- 2-chloro-5-nitrobenzanilide inhibits the reaction [Rosiglitazone results in increased expression of GCK protein] (PMID 18191635)
- [Rosiglitazone binds to and results in increased activity of PPARG protein] which results in decreased expression of GFAP mRNA (PMID 18543250)
- Rosiglitazone promotes the reaction [Oxidopamine results in increased expression of GFAP protein] (PMID 22842585)
- Wortmannin inhibits the reaction [Rosiglitazone results in increased phosphorylation of GSK3B protein] (PMID 19566839)
- [Rosiglitazone co-treated with Dietary Fats] results in decreased activity of GSR protein (PMID 29441829)
- Rosiglitazone inhibits the reaction [Streptozocin promotes the reaction [Dietary Fats results in decreased activity of GSR protein]] (PMID 29441829)
- [Rosiglitazone co-treated with Alitretinoin] results in increased expression of GSTA2 protein (PMID 15150131)
- Rosiglitazone inhibits the reaction [Diethylnitrosamine results in increased expression of GSTP1 protein] (PMID 15526359)
- Rosiglitazone inhibits the reaction [Fructose results in decreased expression of HNF4A mRNA] (PMID 19196556)
- Rosiglitazone inhibits the reaction [Fructose results in increased expression of HSPD1 protein] (PMID 18948349)
- Rosiglitazone inhibits the reaction [Streptozocin results in decreased expression of IAPP mRNA] (PMID 18998217)
- Rosiglitazone inhibits the reaction [Streptozocin results in increased expression of ICAM1 mRNA] (PMID 19246972)
- Rosiglitazone inhibits the reaction [Streptozocin results in increased expression of ICAM1 protein] (PMID 19246972)
- Rosiglitazone inhibits the reaction [Taurocholic Acid results in increased expression of ICAM1 mRNA] (PMID 19237016)
- Rosiglitazone inhibits the reaction [Taurocholic Acid results in increased expression of ICAM1 protein] (PMID 19237016)
- Rosiglitazone inhibits the reaction [Nicotine results in decreased expression of IGF1 protein] (PMID 20960268)
- Rosiglitazone inhibits the reaction [Lipopolysaccharides results in increased expression of IKBKB mRNA] (PMID 17594812)
- Rosiglitazone inhibits the reaction [Lipopolysaccharides results in increased expression of IKBKB protein] (PMID 17594812)
- 2-chloro-5-nitrobenzanilide inhibits the reaction [[IL1B protein co-treated with Rosiglitazone] results in increased expression of PTGS2 protein] (PMID 12897060)
- 2-chloro-5-nitrobenzanilide inhibits the reaction [Rosiglitazone inhibits the reaction [lipopolysaccharide, E coli O55-B5 results in increased secretion of IL1B protein]] (PMID 16539667)
- GW0072 inhibits the reaction [[IL1B protein co-treated with Rosiglitazone] results in increased secretion of Dinoprostone] (PMID 12897060)
- IL1B protein promotes the reaction [Rosiglitazone results in increased expression of PTGS2 protein] (PMID 12897060)
- IL1B protein promotes the reaction [Rosiglitazone results in increased secretion of Dinoprostone] (PMID 12897060)
- IL1B protein promotes the reaction [Rosiglitazone results in increased secretion of Prostaglandin D2] (PMID 12897060)
- PPARG mutant form inhibits the reaction [Rosiglitazone inhibits the reaction [Pyruvaldehyde results in increased expression of IL1B protein]] (PMID 23954466)
- [Rosiglitazone co-treated with IL1B protein] results in decreased secretion of IL1B protein (PMID 15751073)
- [Rosiglitazone co-treated with IL1B protein] results in increased expression of PLA2G2A mRNA (PMID 12897060)
- Rosiglitazone inhibits the reaction [Acrolein results in increased secretion of IL1B protein] (PMID 19464576)
- Rosiglitazone inhibits the reaction [lipopolysaccharide, E coli O55-B5 results in increased secretion of IL1B protein] (PMID 16539667)
- Rosiglitazone inhibits the reaction [Lipopolysaccharides results in increased expression of IL1B mRNA] (PMID 17950491)
- Rosiglitazone inhibits the reaction [Lipopolysaccharides results in increased secretion of IL1B protein] (PMID 17950491)
- Rosiglitazone inhibits the reaction [Pyruvaldehyde results in increased expression of IL1B protein] (PMID 23954466)
- 2-chloro-5-nitrobenzanilide inhibits the reaction [Rosiglitazone inhibits the reaction [lipopolysaccharide, E coli O55-B5 results in increased secretion of IL6 protein]] (PMID 16539667)
- Rosiglitazone inhibits the reaction [lipopolysaccharide, E coli O55-B5 results in increased secretion of IL6 protein] (PMID 16539667)
- Rosiglitazone promotes the reaction [TNF protein results in increased secretion of IL6 protein] (PMID 15665514)
- Rosiglitazone inhibits the reaction [Dietary Fats results in increased expression of INS1 protein] (PMID 29441829)
- Rosiglitazone inhibits the reaction [INS1 protein results in increased abundance of Glycogen] (PMID 19211718)
- Rosiglitazone inhibits the reaction [LEPR protein affects the expression of INS1 protein] (PMID 19452630)
- Rosiglitazone inhibits the reaction [[PDGFB protein co-treated with INS1 protein] results in increased expression of MCM6 mRNA] (PMID 12677008)
- Rosiglitazone inhibits the reaction [[PDGFB protein co-treated with INS1 protein] results in increased expression of MCM7 mRNA] (PMID 12677008)
- Rosiglitazone inhibits the reaction [[PDGFB protein co-treated with INS1 protein] results in increased phosphorylation of RB1 protein] (PMID 12677008)
- Rosiglitazone promotes the reaction [Streptozocin inhibits the reaction [Dietary Fats results in increased expression of INS1 protein]] (PMID 29441829)
- Rosiglitazone inhibits the reaction [Glucose results in increased expression of ITGB1 mRNA] (PMID 17441352)
- Rosiglitazone inhibits the reaction [Glucose results in increased expression of ITGB1 protein] (PMID 17441352)
- Rosiglitazone inhibits the reaction [Streptozocin results in decreased expression of KL] (PMID 24136780)
- Rosiglitazone inhibits the reaction [Dietary Fats results in increased expression of KLF6 mRNA] (PMID 17903364)
- Rosiglitazone results in increased expression of and results in increased activity of LIPE protein (PMID 15887043)
- Rosiglitazone inhibits the reaction [citreoviridin results in increased expression of MAP1LC3B protein modified form] (PMID 31419397)
- Rosiglitazone inhibits the reaction [Lipopolysaccharides results in increased phosphorylation of MAP2K1 protein] (PMID 21247645)
- Rosiglitazone inhibits the reaction [Lipopolysaccharides results in increased phosphorylation of MAP2K2 protein] (PMID 21247645)
- [Rosiglitazone binds to and results in increased activity of PPARG protein] which results in decreased expression of MBP mRNA (PMID 18543250)
- T 0070907 inhibits the reaction [[Rosiglitazone binds to and results in increased activity of PPARG protein] which results in decreased expression of MBP mRNA] (PMID 18543250)
- Rosiglitazone inhibits the reaction [[Oxygen deficiency co-treated with Blood Glucose deficiency] results in decreased expression of MFN2 mRNA] (PMID 24898700)
- Rosiglitazone inhibits the reaction [[Oxygen deficiency co-treated with Blood Glucose deficiency] results in decreased expression of MFN2 protein] (PMID 24898700)
- Rosiglitazone inhibits the reaction [Glucose results in increased expression of MMP2 mRNA] (PMID 18665442)
- Rosiglitazone inhibits the reaction [Glucose results in increased expression of MMP2 protein] (PMID 18665442)
- Rosiglitazone inhibits the reaction [Lipopolysaccharides results in increased activity of MMP2 protein] (PMID 21247645)
- Rosiglitazone inhibits the reaction [sephadex results in increased expression of MMP9 mRNA] (PMID 25878373)
- Rosiglitazone inhibits the reaction [Streptozocin deficiency results in increased expression of MMP9 mRNA] (PMID 19236438)
- [Rosiglitazone binds to and results in increased activity of PPARG protein] which results in increased expression of MOG mRNA (PMID 18543250)
- 2-chloro-5-nitrobenzanilide inhibits the reaction [Rosiglitazone inhibits the reaction [lipopolysaccharide, E coli O55-B5 results in increased activity of MPO protein]] (PMID 16215386)
- Rosiglitazone inhibits the reaction [Dextran Sulfate results in increased expression of MPO protein] (PMID 21893696)
- Rosiglitazone inhibits the reaction [lipopolysaccharide, E coli O55-B5 results in increased activity of MPO protein] (PMID 16215386)
- Rosiglitazone inhibits the reaction [Acrolein results in increased expression of MUC5AC mRNA] (PMID 19464576)
- Rosiglitazone inhibits the reaction [Acrolein results in increased expression of MUC5AC protein] (PMID 19464576)
- Rosiglitazone inhibits the reaction [[Streptozocin co-treated with Dietary Fats] results in increased expression of NAMPT protein] (PMID 29441829)
- 2-chloro-5-nitrobenzanilide inhibits the reaction [Rosiglitazone results in increased expression of NEUROD1 mRNA] (PMID 18191635)
- 2-chloro-5-nitrobenzanilide inhibits the reaction [Rosiglitazone results in increased expression of NEUROD1 protein] (PMID 18191635)
- bisphenol A diglycidyl ether inhibits the reaction [Rosiglitazone inhibits the reaction [Tobacco Smoke Pollution results in increased degradation of NFKBIA protein]] (PMID 24612634)
- Rosiglitazone inhibits the reaction [Acrolein results in increased phosphorylation of NFKBIA protein] (PMID 19464576)
- Rosiglitazone inhibits the reaction [Tobacco Smoke Pollution results in increased degradation of NFKBIA protein] (PMID 24612634)
- 2-chloro-5-nitrobenzanilide inhibits the reaction [Rosiglitazone inhibits the reaction [lipopolysaccharide, E coli O55-B5 results in increased expression of NOS2 mRNA]] (PMID 16215386)
- 2-chloro-5-nitrobenzanilide inhibits the reaction [Rosiglitazone inhibits the reaction [lipopolysaccharide, E coli O55-B5 results in increased expression of NOS2 protein]] (PMID 16215386)
- Rosiglitazone inhibits the reaction [lipopolysaccharide, E coli O55-B5 results in increased expression of NOS2 mRNA] (PMID 16215386)
- Rosiglitazone inhibits the reaction [lipopolysaccharide, E coli O55-B5 results in increased expression of NOS2 protein] (PMID 16215386)
- Rosiglitazone inhibits the reaction [Lipopolysaccharides results in increased expression of NOS2 protein] (PMID 17950491)
- Sirolimus inhibits the reaction [Rosiglitazone results in increased expression of NPPA mRNA] (PMID 19397913)
- Rosiglitazone inhibits the reaction [Fructose results in increased expression of PCK1 mRNA] (PMID 19196556)
- Rosiglitazone inhibits the reaction [Fructose results in increased expression of PCK1 protein] (PMID 19196556)
- Rosiglitazone inhibits the reaction [Glucose results in increased expression of PCNA protein] (PMID 18665442)
- Rosiglitazone inhibits the reaction [sodium arsenite results in decreased expression of PINK1 protein] (PMID 30551535)
- 2-chloro-5-nitrobenzanilide inhibits the reaction [Rosiglitazone inhibits the reaction [Oxygen results in decreased expression of PLIN2 mRNA]] (PMID 16617452)
- 2-chloro-5-nitrobenzanilide inhibits the reaction [Rosiglitazone inhibits the reaction [Oxygen results in decreased expression of PLIN2 protein]] (PMID 16617452)
- Rosiglitazone inhibits the reaction [Oxygen results in decreased expression of PLIN2 mRNA] (PMID 16617452)
- Rosiglitazone inhibits the reaction [Oxygen results in decreased expression of PLIN2 protein] (PMID 16617452)
